MNXR104456: Sulfur dioxide exchange

Reaction: sulfur dioxide (MNXM4835) [side 1] = sulfur dioxide (MNXM4835) [side 2]
Mass and charge balanced. Transport between compartments.

The same reaction in each source database:
- BiGG EX_so2_e (Sulfur dioxide exchange): Sulfur dioxide [model boundary] = Sulfur dioxide [extracellular]
- BiGG SO2tex (SO2 transport via diffusion (extracellular to periplasm)): Sulfur dioxide [periplasm] = Sulfur dioxide [extracellular]
- BiGG SO2tpp (SO2 transport via diffusion (periplasm)): Sulfur dioxide [cytosol] = Sulfur dioxide [periplasm]
- ModelSEED rxn09258 (SO2 transport via diffusion (extracellular to periplasm); SO2 transport via diffusion; SO2tex): Sulfur dioxide [inside] = Sulfur dioxide [outside]
- ModelSEED rxn09259 (SO2 transport via diffusion (periplasm); SO2 transport via diffusion; SO2tpp): Sulfur dioxide [outside] = Sulfur dioxide [inside]
